MNXR166997: reaction in the MetaNetX namespace

Reaction: a carboxylate + 15-methylhexadecasphinganine = an N-acyl-15-methylhexadecasphinganine + H2O
Not balanced or not checked.
Compounds:
- a carboxylate (MNXM739611; chebi:29067), CO2*, charge -1, SMILES [*]C(=O)[O-]
- 15-methylhexadecasphinganine (MNXM97029; chebi:70829), C17H38NO2, charge 1, SMILES CC(C)CCCCCCCCCCC[C@@H](O)[C@@H]([NH3+])CO
- an N-acyl-15-methylhexadecasphinganine (MNXM97031; chebi:70845), C18H36NO3*, charge 0, SMILES [*]C(=O)N[C@@H](CO)[C@H](O)CCCCCCCCCCCC(C)C
- H2O (WATER; mnx:WATER), H2O, charge 0, SMILES [H]O[H]

The same reaction in each source database:
- Rhea 34727: an N-acyl-15-methylhexadecasphinganine + H2O = 15-methylhexadecasphinganine + a carboxylate
